# LuxR family transcriptional regulator, activator of conjugal transfer of Ti plasmids
KEGG ortholog K19732
Symbol: traR

Pathways:
* Quorum sensing (map02024)

Functional classification:
* KEGG Orthology (KO) > Brite Hierarchies > Protein families: genetic information processing > Transcription factors
* Transcription factors > Prokaryotic type > Helix-turn-helix > LuxR family

Cross-references:
* COG: COG2771

References:
* Piper KR et al. Conjugation factor of Agrobacterium tumefaciens regulates Ti plasmid transfer by autoinduction. Nature 362:448-50 (1993) PMID:8464476
